Reactions and enzymes of one metabolic pathway
1. 2-(hydroxymethyl)-3-(acetamidomethylene)succinate + 2 H2O = acetate + 2-(hydroxymethyl)-4-oxobutanoate + NH3 + CO2
   enzyme: 2-(hydroxymethyl)-3-(acetamidomethylene)succinate hydrolase (EC 3.5.1.66)
   note: natural substrates
   ids: KEGG R04397; MetaCyc 3.5.1.66-RXN; BRENDA BR19253
2. pyridoxine + acceptor = isopyridoxal + reduced acceptor
   enzyme: pyridoxine 5-dehydrogenase (EC 1.1.99.9)
   note: natural substrates, generic
   ids: KEGG R07154; MetaCyc PYRIDOXINE-5-DEHYDROGENASE-RXN; BRENDA BR29381
3. isopyridoxal + NAD+ = 5-pyridoxolactone + NADH + H+
   enzyme: no enzyme assigned; isopyridoxal dehydrogenase (5-pyridoxolactone-forming) (EC 1.1.1.416)
   note: natural substrates
   ids: KEGG R05084; MetaCyc RXN-19621; SABIO-RK 11504; BRENDA BR52559
4. Isopyridoxal + NAD+ + H2O <=> 3-Hydroxy-4-hydroxymethyl-2-methylpyridine-5-carboxylate + NADH + H+
   enzyme: isopyridoxal dehydrogenase (5-pyridoxate-forming) (EC 1.2.1.102)
   note: natural substrates
   ids: MetaCyc RXN-19620; BRENDA BR52560
5. 3-hydroxy-4-hydroxymethyl-2-methylpyridine-5-carboxylate + NADPH + H+ + O2 = 2-(acetamidomethylene)-3-(hydroxymethyl)succinate + NADP+
   enzyme: 5-pyridoxate monooxygenase (EC 1.14.13.241)
   note: natural substrates
   ids: KEGG R04570; MetaCyc 5-PYRIDOXATE-DIOXYGENASE-RXN; BRENDA BR40441
6. 3-Hydroxy-4-hydroxymethyl-2-methylpyridine-5-carboxylate <=> 5-Pyridoxolactone + H2O
   enzyme:  (EC 3.1.1); no enzyme assigned
   note: natural substrates
   ids: KEGG R04593; MetaCyc RXN-23318
Gene names in square brackets are Swiss-Prot proteins with that EC number.

Pathway: vitamin B6 degradation II (MetaCyc pathway; reactions matched in BKMS-react)